Tryptophan synthesis

Organism: Cryptosporidium hominis TU502
Source: Library of Apicomplexan Metabolic Pathways (LAMP)

Enzymes:
- Tryptophan synthase beta subunit; EC Number: 4.2.1.20; Gene id: Chro.50503

Tryptophan is an essential amino acid need to be obtained from diet in humans. Tryptophan is an essential amino acid and salvaged from host in apicomplexans. The Cryptosporidium species such as C. parvum and C. hominis have the ability to synthesise tryptophan from serine and indole [1]. The gene coding the ortholog of beta subunit of tryptophan synthase was identified in C. parvum and C. hominis genomes, but not in C. muris genome. This suggests that this capability is absent in C. muris. This difference is attributable to the differences in ecological niches of these organisms, epithelial cells of small intestine for C. parvum and C. hominis and gastric glands of stomach for C. muris. The substrates of this reaction, indole and serine are salvaged from host. The metabolism of tryptophan by intestinal bacteria provides indole for C. parvum and C. hominis. The lack of availability of indole for C. muris in stomach may have led to the absence of this capability.
